PhenCards: a data resource linking human phenotype information to biomedical knowledge
PhenCards: a data resource linking human phenotype information to biomedical knowledge. James M. Havrilla, et al. Genome Med. 2021;13:91. PMC8147460, F3

Phenotype term query. An example query using “craniosynostosis” as the searched term. a A researcher may wish to know what genes are likely causal for a disease or phenotypic trait. FGFR2 is shown to be the most likely causal gene on OMIM, Orphanet, and Phen2Gene for craniosynostosis, particularly for “Beare-Stevenson Syndrome” (BSS). Pathway information from Reactome for “Activated point mutants of FGFR2” demonstrates further evidence that FGFR2 is the most likely causal gene and provides several alternative drug target candidates. Literature and openFDA data also support fluoxetine, which has significant effects on FGFR2 and its pathways, as a potential cause of the condition. b Alternative ways to look at this symptom include finding alternative co-occurring conditions in COHD, in addition to finding past treatments for patients in the Columbia University Irving Medical Center in conjunction with clinical trial data. FGFR2 is still shown to be a causal gene for many alternative syndromes with this condition. Finally, a user can find current funded research, its principal investigators (PIs), new sources of NIH funding, and non-profit foundations that support research and treatment for the condition
